Organism: Homo sapiens

Regulation collected from pathway and interaction resources:
1. FOXP3 (Forkhead box protein P3) regulates transcription of [this gene product] [HTRIdb; PMID 20554955]
2. HIF1A (Hypoxia-inducible factor 1-alpha) regulates transcription of [this gene product] [HTRIdb; PMID 19828020]

Intercellular roles and location: intracellular

Target: MDH1B
Identifier: Q5I0G3
Protein name: Putative malate dehydrogenase 1B